Curated chemical-gene interactions, Comparative Toxicogenomics Database
Organism: Homo sapiens

The compound results in increased activity of protein:
- PPARA, PPARG (PMID 15273253)

The compound results in increased expression of mRNA:
- FABP4 (PMID 15273253)

Compound: GW 2331 (MeSH C105715)
